A compound

Properties:
* Formula: C17H15N3O2
* Exact mass: 293.1164
* Mol weight: 293.32

Pathways:
* Benzodiazepine family (map07117)

This compound is GYKI 52466.
KEGG compound C15040
Also called: 4-(8-Methyl-9H-1,3-dioxolo[4,5-h][2,3]benzodiazepin-5-yl)benzenamine

Cross-references:
* CAS: 102771-26-6
* PubChem: 17396037
* PDB-CCD: A1AB5[PDBj]
* NIKKAJI: J347.048B
